Interferon-gamma Induces Melanogenesis Via Post-Translational Regulation of Tyrosinase
Interferon-gamma Induces Melanogenesis Via Post-Translational Regulation of Tyrosinase. Xuan Mo, et al. Pigment Cell Melanoma Res. ;35(3):342-355. PMC9050958, F8

A model of the transcriptional and post-translational control of melanogenesis in melanocytes. The transcriptional control of melanogenesis is known to be mainly mediated through the αMSH, WNT, and KITLG pathways. This study has identified IFNG-JAK-STAT1 pathway as a novel regulator of the post-translational control. The depiction of the signaling pathways has been simplified for clarity. KITLG, KIT ligand (SCF); KIT, Kit receptor tyrosine kinase; WNT, Wingless-type MMTV integration site family; FZD, Frizzled receptor; αMSH, alpha melanocyte stimulating hormone; MC1R, melanocortin receptor; ERK, Extracellular signal-regulated kinase; CREB, CAMP responsive element binding protein; MITF, melanocyte inducing transcription factor; TYR, Tyrosinase; TYRP1, Tyrosinase related protein 1; DCT, Dopachrome tautomerase; IFNG, interferon-gamma; IFNGR, Interferon-gamma receptor; JAK, Janus kinase; STAT1, Signal transducer and activator of transcription 1. Nu, nucleus; PM, plasma membrane; Ms, melanosome; Ub, ubiquitin; G, N-linked glycosylation; P, phosphorylation.

Possible Homo sapiens genes, matched automatically to the figure's text: KITLG, CTNNB1, MITF, MC1R, TYRP1, DCT, IFNGR1, IFNGR2, JAK1, JAK2, IFNG, STAT1, HLA-DRB1
Possible Mus musculus genes, matched automatically to the figure's text: Ctnnb1, Mitf, Mc1r, Tyrp1, Dct, Ifngr1, Ifngr2, Jak1, Jak2, Ifng, Stat1, Cm
